Prunetin (cpd07407) in ModelSEED biochemistry

formula C16H12O5, charge 0, mass 284.0; SMILES COc1cc(O)c2c(=O)c(-c3ccc(O)cc3)coc2c1; InChIKey KQMVAGISDHMXJJ-UHFFFAOYSA-N

Synonyms: 3-(4-hydroxyphenyl)-7-methoxy-4-oxo-4H-1-benzopyran-5-olate; 3-(4-hydroxyphenyl)-7-methoxy-4-oxo-4H-chromen-5-olate

KEGG C10521; MetaCyc CPD-3521; ChEBI 147403

Formed in:
- S-Adenosyl-L-methionine + Genistein <=> S-Adenosyl-homocysteine + Prunetin (rxn04609, EC 2.1.1.150)
Consumed in:
- UDPglucuronate + Prunetin => UDP + 2 H+ + prunetin-4'-O-beta-D-glucuronide (rxn55493)
- UDPglucuronate + Prunetin => UDP + H+ + prunetin-5-O-beta-D-glucuronide (rxn55499)
- UDPglucuronate + Prunetin => UDP + 2 H+ + prunetin-C(8)-beta-D-glucuronide (rxn55500)